Gestational Diabetes Mellitus and Energy-Dense Diet: What Is the Role of the Insulin/IGF Axis?
Gestational Diabetes Mellitus and Energy-Dense Diet: What Is the Role of the Insulin/IGF Axis?. Irene Martín-Estal, et al. Front Endocrinol (Lausanne). 2022;13:916042. PMC9259869, F1

Gestational diabetes mellitus (GDM) alterations in insulin-like growth factor 1 (IGF-1) signaling pathway. GDM (black arrows) and preeclampsia (green text and arrows) reduce insulin-like growth factor binding protein 1 (IGFBP-1) levels, increasing IGF-1 bioavailability, that promotes phosphatidylinositol-3-kinase (PI3K)/protein kinase B (AKT) cascade (as well as energy-dense diets, orange text and arrows), activating mammalian target of rapamycin complex 1 (mTORC1), that results in cell survival and proliferation, motility and an augment nutrient transport, leading to fetal overgrowth, macrosomia, fetal adiposity, type 2 diabetes mellitus (T2DM), metabolic disorders and predisposition to obesity in adult life. Additionally, soluble form of the vascular endothelial growth factor receptor 1 (sVEGFR-1) can bind to α5β1-integrin receptor (blue arrows), expressed predominantly in extravillous trophoblasts, activating the focal adhesion kinase (FAK), promoting fetal hyperglycemia and hyperinsulinemia, that lead to β-cell exhaustion, a principal characteristic of GDM. This increase in insulin levels cause promote nitric oxide (NO) synthesis and fetal aerobic metabolism, both producing hypervascularization in the placenta, that could result in several physiological alterations in this organ, such as villous immaturity, villous fibroid necrosis, chorangiosis, increased placental weight and thickness, and decreased placental efficiency. Also, FAK activation is involved in angiogenesis in several organs, e.g., the placenta. Obesity before and/or during pregnancy (brown text and arrows) inhibit IGF-1 anti-inflammatory and mitochondrial protection activities, resulting in an increase in inflammation, ROS production and, hence, placental alterations. High-dense diets (red arrows) exacerbate GDM alterations, such as fetal overgrowth, macrosomia, fetal adiposity, inflammation, placental alterations and predisposition to disorders in adult’s life. ⊕ means enhancing protein activity.

Possible Homo sapiens genes, matched automatically to the figure's text: IGFBP3, IGF1, IGFBP1, IGFBP2, IRS1, IGF1R
